crocin
Mus musculus, Comparative Toxicogenomics Database, MeSH C029036

Interactions in context:
- crocin promotes the reaction [pyrazolanthrone inhibits the reaction [TNFSF11 protein results in increased activity of ACP5 protein]] (PMID 30580027)
- crocin inhibits the reaction [[TNFSF11 protein co-treated with pyrazolanthrone] results in increased expression of AKT2 mRNA] (PMID 30580027)
- crocin inhibits the reaction [Zearalenone results in increased expression of BAX protein] (PMID 26231423)
- [crocin co-treated with Paraquat] results in decreased expression of BCL2 mRNA (PMID 31911963)
- crocin inhibits the reaction [Zearalenone results in decreased expression of BCL2 protein] (PMID 26231423)
- crocin inhibits the reaction [Paraquat results in increased expression of CASP3 mRNA] (PMID 31911963)
- crocin inhibits the reaction [Patulin results in increased activity of CAT protein] (PMID 26584762)
- crocin inhibits the reaction [Zearalenone results in increased activity of CAT protein] (PMID 26231423)
- crocin inhibits the reaction [[TNFSF11 protein co-treated with Pyruvaldehyde] results in decreased activity of GLO1 protein] (PMID 30580027)
- crocin inhibits the reaction [Zearalenone results in increased expression of GPT protein] (PMID 26231423)
- crocin inhibits the reaction [[TNFSF11 protein co-treated with pyrazolanthrone] results in increased expression of MAPK3 mRNA] (PMID 30580027)
- [crocin co-treated with pyrazolanthrone co-treated with TNFSF11 protein] results in decreased expression of OSTM1 mRNA (PMID 30580027)
- crocin inhibits the reaction [[TNFSF11 protein co-treated with pyrazolanthrone] results in increased expression of OSTM1 mRNA] (PMID 30580027)
- crocin inhibits the reaction [[TNFSF11 protein co-treated with pyrazolanthrone] results in increased expression of TRAF6 mRNA] (PMID 30580027)
- crocin inhibits the reaction [Paraquat results in increased expression of TRP53 mRNA] (PMID 31911963)
- crocin inhibits the reaction [Zearalenone results in increased expression of TRP53 protein] (PMID 26231423)

Effects on cell and tissue processes:
- crocin inhibits the reaction [Patulin results in increased apoptotic process], in Heart (PMID 26095701)
- crocin inhibits the reaction [TNFSF11 protein results in increased bone resorption], in RAW 264.7 Cells (PMID 30580027)
- [TNFSF11 protein co-treated with Pyruvaldehyde co-treated with crocin] results in decreased cell growth, in RAW 264.7 Cells (PMID 30580027)
- crocin inhibits the reaction [Patulin results in decreased cell redox homeostasis], in Liver (PMID 26584762)
- crocin inhibits the reaction [Patulin results in decreased cell redox homeostasis], in Kidney (PMID 26584762)
- crocin inhibits the reaction [Paraquat results in increased cellular response to DNA damage stimulus], in Testis (PMID 31911963)
- crocin inhibits the reaction [[Zearalenone affects cholesterol metabolic process] which results in increased abundance of Cholesterol], in Heart (PMID 26231423)
- crocin inhibits the reaction [Patulin affects glutathione metabolic process], in Liver (PMID 26584762)
- crocin inhibits the reaction [Patulin affects glutathione metabolic process], in Kidney (PMID 26584762)
- crocin inhibits the reaction [[Patulin affects glutathione metabolic process] which results in decreased abundance of Glutathione], in Liver (PMID 26584762)
- crocin inhibits the reaction [[Patulin affects glutathione metabolic process] which results in decreased abundance of Glutathione], in Kidney (PMID 26584762)
- crocin inhibits the reaction [Paraquat results in decreased Leydig cell differentiation], in Seminiferous Tubules (PMID 31911963)
- crocin inhibits the reaction [[Paraquat results in increased lipid catabolic process] which results in increased abundance of Malondialdehyde], in Testis (PMID 31911963)
- crocin inhibits the reaction [Patulin results in increased lipid oxidation], in Liver (PMID 26584762)
- crocin inhibits the reaction [Patulin results in increased lipid oxidation], in Kidney (PMID 26584762)
- crocin inhibits the reaction [[Patulin results in increased lipid oxidation] which results in increased abundance of Malondialdehyde], in Liver (PMID 26584762)
- crocin inhibits the reaction [[Patulin results in increased lipid oxidation] which results in increased abundance of Malondialdehyde], in Kidney (PMID 26584762)
- crocin inhibits the reaction [[Zearalenone affects lipid oxidation] which results in increased abundance of Malondialdehyde], in Heart (PMID 26231423)
- crocin inhibits the reaction [Patulin results in increased positive regulation of superoxide dismutase activity], in Liver (PMID 26584762)
- crocin inhibits the reaction [Patulin results in increased positive regulation of superoxide dismutase activity], in Kidney (PMID 26584762)
- crocin inhibits the reaction [Patulin results in increased protein oxidation], in Liver (PMID 26584762)
- crocin inhibits the reaction [Patulin results in increased protein oxidation], in Kidney (PMID 26584762)
- crocin inhibits the reaction [Zearalenone results in increased protein oxidation], in Heart (PMID 26231423)
- crocin inhibits the reaction [[TNFSF11 protein co-treated with Pyruvaldehyde] affects regulation of mitochondrial membrane potential], in RAW 264.7 Cells (PMID 30580027)
- crocin inhibits the reaction [Paraquat results in decreased Sertoli cell proliferation], in Seminiferous Tubules (PMID 31911963)
- crocin inhibits the reaction [Paraquat results in decreased spermatogenesis], in Seminiferous Tubules (PMID 31911963)
- crocin inhibits the reaction [[TNFSF11 protein co-treated with Pyruvaldehyde] results in increased superoxide anion generation], in RAW 264.7 Cells, Mitochondria (PMID 30580027)
- crocin inhibits the reaction [Paraquat results in decreased superoxide dismutase activity], in Testis (PMID 31911963)
- crocin inhibits the reaction [Zearalenone results in increased superoxide dismutase activity], in Heart (PMID 26231423)
- crocin results in decreased superoxide dismutase activity, in Testis (PMID 31911963)
- crocin inhibits the reaction [[Zearalenone affects triglyceride metabolic process] which results in increased abundance of Triglycerides], in Heart (PMID 26231423)
